16alpha-hydroxygypsogenate + UDP-alpha-D-glucose = 16alpha-hydroxygypsogenate 28-beta-D-glucoside + UDP
Rhea reaction RHEA:66484

Left side:
- 16alpha-hydroxygypsogenate [16α-hydroxygypsogenate(2−)]: CHEBI:167134; formula C30H44O6, charge -2; SMILES CC1(C)CC[C@]2(C(=O)[O-])[C@H](O)C[C@]3(C)C(=CC[C@@H]4[C@@]5(C)CC[C@H](O)[C@@](C)(C(=O)[O-])[C@@H]5CC[C@]43C)[C@@H]2C1
- UDP-alpha-D-glucose [UDP-α-D-glucose(2−)]: CHEBI:58885; formula C15H22N2O17P2, charge -2; SMILES O=c1ccn([C@@H]2O[C@H](COP(=O)([O-])OP(=O)([O-])O[C@H]3O[C@H](CO)[C@@H](O)[C@H](O)[C@H]3O)[C@@H](O)[C@H]2O)c(=O)[nH]1
Right side:
- 16alpha-hydroxygypsogenate 28-beta-D-glucoside [16α-hydroxygypsogenate 28-β-D-glucoside(1−)]: CHEBI:167135; formula C36H55O11, charge -1; SMILES CC1(C)CC[C@]2(C(=O)O[C@H]3O[C@H](CO)[C@@H](O)[C@H](O)[C@H]3O)[C@H](O)C[C@]3(C)C(=CC[C@@H]4[C@@]5(C)CC[C@H](O)[C@@](C)(C(=O)[O-])[C@@H]5CC[C@]43C)[C@@H]2C1
- UDP [UDP(3−)]: CHEBI:58223; formula C9H11N2O12P2, charge -3; SMILES O=c1ccn([C@@H]2O[C@H](COP(=O)([O-])OP(=O)([O-])[O-])[C@@H](O)[C@H]2O)c(=O)[nH]1
Reaction SMILES (left to right): [H][C@]12C/C=C3/[C@]4([H])CC(C)(C)CC[C@]4(C(=O)[O-])[C@H](O)C[C@@]3(C)[C@]1(C)CC[C@]1([H])[C@]2(C)CC[C@H](O)[C@@]1(C)C(=O)[O-].O=C1C=CN([C@@H]2O[C@H](COP(=O)([O-])OP(=O)([O-])O[C@H]3O[C@H](CO)[C@@H](O)[C@H](O)[C@H]3O)[C@@H](O)[C@H]2O)C(=O)N1>>[H][C@]12C/C=C3/[C@]4([H])CC(C)(C)CC[C@]4(C(=O)O[C@H]4O[C@H](CO)[C@@H](O)[C@H](O)[C@H]4O)[C@H](O)C[C@@]3(C)[C@]1(C)CC[C@]1([H])[C@]2(C)CC[C@H](O)[C@@]1(C)C(=O)[O-].O=C1C=CN([C@@H]2O[C@H](COP(=O)([O-])OP(=O)([O-])[O-])[C@@H](O)[C@H]2O)C(=O)N1
Status: approved, chemically balanced.
Cross-references: MetaCyc RXN-9014

Literature: PMID:17172290
